MNXR133077: aldehyde dehydrogenase (NAD(+))

Reaction: NADH (MNXM10) + 2 H(+) (MNXM1) + 2-nitrobenzoate (MNXM8070) = 2-nitrobenzaldehyde (MNXM35340) + NAD(+) (MNXM8) + H2O (WATER)
Mass and charge balanced.
Compounds:
- NADH (MNXM10; chebi:57945), C21H27N7O14P2, charge -2, SMILES NC(=O)C1=CN([C@@H]2O[C@H](COP(=O)([O-])OP(=O)([O-])OC[C@H]3O[C@@H](N4C=NC5=C4N=CN=C5N)[C@H](O)[C@@H]3O)[C@@H](O)[C@H]2O)C=CC1
- H(+) (MNXM1; mnx:PROTON), H, charge 1, SMILES [H+]
- 2-nitrobenzoate (MNXM8070; chebi:25619), C7H4NO4, charge -1, SMILES O=C([O-])C1=CC=CC=C1[N+](=O)[O-]
- 2-nitrobenzaldehyde (MNXM35340; chebi:66927), C7H5NO3, charge 0, SMILES O=CC1=CC=CC=C1[N+](=O)[O-]
- NAD(+) (MNXM8; chebi:57540), C21H26N7O14P2, charge -1, SMILES NC(=O)C1=CC=C[N+]([C@@H]2O[C@H](COP(=O)([O-])OP(=O)([O-])OC[C@H]3O[C@@H](N4C=NC5=C4N=CN=C5N)[C@H](O)[C@@H]3O)[C@@H](O)[C@H]2O)=C1
- H2O (WATER; mnx:WATER), H2O, charge 0, SMILES [H]O[H]
EC numbers: 1.2.1.3 (aldehyde dehydrogenase (NAD(+)))

The same reaction in each source database:
- SABIO-RK 6957: NAD+ + H2O + o-Nitrobenzaldehyde = NADH + H+ + o-Nitrobenzoate
